Organism: Comamonadaceae
Source: RegPrecise 3
Regulator type: Transcription factor
Genomes: Polaromonas sp. JS666 (2 genes); Polaromonas naphthalenivorans CJ2 (3 genes); Leptothrix cholodnii SP-6 (4 genes); Delftia acidovorans SPH-1 (1 genes); Methylibium petroleiphilum PM1 (3 genes); Variovorax paradoxus S110 (3 genes)
Most common sites: ATCTGATATGGTTTT-(9)-ATCTGATGCTTACGC, ATCTGATGCTTACGC-(9)-ATGTGAGGCATGATT, AACTGATATGGTTTT-(9)-AACTGCATCTTACGC, CGCTGATCCGATCGA-(10)-ATCTGCACCTGACCG, ATCTGATGCTATCGA-(10)-ATCTGAATCTACCGG, ATCTGATACGGTCGA-(9)-ATCTGCTGCTACCGC

Regulated gene orthologs, most conserved first:
- COG2863 (Probable cytochrome c2): 5 of 6 genomes (Bpro_3448, Pnap_2095, Lcho_1322, Mpe_A0754, Vapar_4653)
- COG3258 (Putative diheme cytochrome c-553): 5 of 6 genomes (Bpro_3449, Pnap_2094, Lcho_1321, Mpe_A0755, Vapar_4654)
- COG0348 (Polyferredoxin): 3 of 6 genomes (Pnap_2096, Lcho_0728, Daci_2449)
- Mpe_A0753 (putative transmembrane protein): 2 of 6 genomes (Mpe_A0753, Vapar_4652)
- Daci_5825 (Acyl-CoA dehydrogenase, short-chain specific (EC 1.3.99.2)): 1 of 6 genomes (Lcho_0727)

Regulog: YdcR - Comamonadaceae
Regulator family: GntR/MocR
